Pathway figure: Pathway enrichment analysis of metabolites changed by chrysin
Paper: Chrysin ameliorates pain through regulation of the serum metabolomics in the rats. Khadijeh Haghighat, et al. Korean J Pain. 2025 Apr 1;38(2). PMC11965993, F5

Caption: Pathway enrichment analysis of metabolites changed by chrysin. (A) Pathway analysis of the effects of chrysin treatment on ether glycine-serine-threonine, taurine-hypotaurine and L-arginine in rats. (B) Taurine-hypotaurine metabolism. (C) Glycine-serine-threonine. (D) L-arginine metabolism. The red color in B, C, D shows the changed metabolites
